Isopentenyl diphosphate biosynthesis via DXP pathway in Chlorobium limicola (strain DSM 245 / NBRC 103803 / 6330)

Class: Isoprenoid biosynthesis

Sub-pathway: isopentenyl diphosphate from 1-deoxy-D-xylulose 5-phosphate
Step 1 of 6: 1-deoxy-D-xylulose 5-phosphate reductoisomerase, gene dxr (Clim_0085), UniProt B3EE57, EC 1.1.1.267
  1-deoxy-D-xylulose 5-phosphate + NADPH + H(+) => 2-C-methyl-D-erythritol 4-phosphate + NADP(+) [RHEA:13717]
  Cofactors: Mg(2+), Mn(2+)
  Function: Catalyzes the NADPH-dependent rearrangement and reduction of 1-deoxy-D-xylulose-5-phosphate (DXP) to 2-C-methyl-D-erythritol 4-phosphate (MEP).
  Evidence for the pathway: by sequence model
Step 3 of 6: 4-diphosphocytidyl-2-C-methyl-D-erythritol kinase, gene ispE (Clim_1700), UniProt B3EE40, EC 2.7.1.148
  4-CDP-2-C-methyl-D-erythritol + ATP = 4-CDP-2-C-methyl-D-erythritol 2-phosphate + ADP + H(+) [RHEA:18437]
  Function: Catalyzes the phosphorylation of the position 2 hydroxy group of 4-diphosphocytidyl-2C-methyl-D-erythritol.
  Evidence for the pathway: by sequence model
Step 6 of 6: 4-hydroxy-3-methylbut-2-enyl diphosphate reductase, gene ispH (Clim_0345), UniProt B3EFF5, EC 1.17.7.4
  isopentenyl diphosphate + 2 oxidized [2Fe-2S]-[ferredoxin] + H2O = (2E)-4-hydroxy-3-methylbut-2-enyl diphosphate + 2 reduced [2Fe-2S]-[ferredoxin] + 2 H(+) [RHEA:24488]
  dimethylallyl diphosphate + 2 oxidized [2Fe-2S]-[ferredoxin] + H2O = (2E)-4-hydroxy-3-methylbut-2-enyl diphosphate + 2 reduced [2Fe-2S]-[ferredoxin] + 2 H(+) [RHEA:24825]
  Cofactors: [4Fe-4S] cluster
  Evidence for the pathway: by sequence model
